GMP biosynthesis in Shewanella baltica (strain OS223)

Class: Purine metabolism

Sub-pathway: GMP from XMP (L-Gln route)
Step 1 of 1: GMP synthase [glutamine-hydrolyzing], gene guaA (Sbal223_1380), UniProt B8E9T4, EC 6.3.5.2
  XMP + L-glutamine + ATP + H2O = GMP + L-glutamate + AMP + diphosphate + 2 H(+) [RHEA:11680]
  Evidence for the pathway: by sequence model
